SynGO synapse annotation of S1pr5
GO-CAM causal activity model. Organism: Mus musculus.
Rationale: Figure 1: S1PR5 was detected in synaptosomal biochemical fractions prepared from mouse cortex, with enrichment in the synaptosome-subfraction that excludes the active zone (membrane) and minor detection in the active zone fraction (similar to synaptosome).. Experimental description: M&M: "Synaptosomal fractionation was modified from Morato et al. [37]. Briefly, the mouse cortex was homogenized in 1 mL of isolation buffer ..." antibody: Rabbit anti-S1PR5, 1:500 (WB)/1:250 (IFn)/1:100 (IFs), Novus (NBP2-24,712)

Annotated activities:
1. activity of S1pr5 [cell fractionation, immunodetection assay, qualitative western immunoblotting: PMID 35781853]
   occurs in: presynapse (part of cerebral cortex) [PMID 35781853]

Gene products: S1pr5